Pathway figure: Illustration of lysophagy pathway
Paper: Post-translational modifications of selective autophagy receptors: orchestrating cellular homeostasis, disease pathogenesis, and therapeutic opportunities. Wenyun Zhu, et al. Cell Mol Biol Lett. 2026;31(NA). PMC13104377, F7
Possible Homo sapiens genes, matched automatically to the figure's text: TRIM16, ULK1, UBE2QL1, GALP

Caption: Illustration of lysophagy pathway. When lysosome membranes are damaged under various stress conditions, cytosolic sensors known as galectins (including Gal1, Gal3, Gal8, and Gal9) bind to exposed glycans on damaged lysosomes. E3 ubiquitin ligases can directly or indirectly tag damaged lysosomes with polyubiquitin chains. The binding of Gal3 to glycans further recruits the E3 ligase TRIM16 to ubiquitinate ULK1 and lysosomal membrane proteins. Myristoylated FBXO27 binds to exposed glycans directly and promotes the ubiquitination of lysosomal membrane proteins. Gal8 binds to the exposed glycans of damaged lysosomes and directly recruits the autophagy receptor NDP52. Furthermore, the ubiquitin-conjugating enzyme UBE2QL1 is recruited to the damaged lysosomes, facilitates the K48-linked polyubiquitination of lysosomal membrane proteins, and recruits VCP/p97 to the damaged lysosomes. VCP recognizes ubiquitinated substrates and delivers them to autophagosomes. Finally, ubiquitinated lysosomes are recognized by autophagy receptors, such as NDP52, p62, and TAX1BP1, which bind to LC3, and then damaged lysosomes are engulfed into autophagosomes, which fuse with intact lysosomes for degradation. Created with BioRender.com
